Organism: Clostridium hiranonis DSM 13275
Source: RegPrecise 3
Regulator type: RNA regulatory element
Size: 5 genes in 2 operons
Method: comparative genomics reconstruction; positions are relative to the first gene's start codon

Regulated operons:
- argG. Element: AGTAATCGTTGAAAA... at -416 (score 105.3). Genes: argG (CLOHIR_01256): Argininosuccinate synthase (EC 6.3.4.5).
- artP-artP-artQ-artM. Element: TAAATCCAGTGACAA... at -477 (score 120.7). Genes: artP (CLOHIR_01842): Arginine ABC transporter, substrate-binding protein; artP (CLOHIR_01843): Arginine ABC transporter, substrate-binding protein; artQ (CLOHIR_01844): Arginine ABC transporter, permease protein; artM (CLOHIR_01845): Arginine ABC transporter, ATP-binding protein.

Regulon: T-box(Arg) regulon
Biological process: Amino acid metabolism
Effector: Arg-tRNA
Regulator family: RF00230
Regulog: T-box(Arg) - Clostridiaceae
